# histamine receptor H1
KEGG ortholog K04149
Symbol: HRH1

Pathways:
  Calcium signaling pathway (map04020)
  Neuroactive ligand-receptor interaction (map04080)
  Neuroactive ligand signaling (map04082)
  Inflammatory mediator regulation of TRP channels (map04750)

Functional classification:
  KEGG Orthology (KO) > Brite Hierarchies > Protein families: signaling and cellular processes > G protein-coupled receptors
  G protein-coupled receptors > Rhodopsin family > Biogenic amine > Histamine

Genes in model organisms:
  Homo sapiens (human): HRH1
  Mus musculus (house mouse): Hrh1
  Rattus norvegicus (rat): Hrh1
  Danio rerio (zebrafish): hrh1

Cross-references:
  GO: 0004969

References:
  De Backer MD et al. Genomic cloning, heterologous expression and pharmacological characterization of a human histamine H1 receptor. Biochem Biophys Res Commun 197:1601-8 (1993) PMID:8280179
